A drug

## Efficacy
* Liver function improving agent

This drug is Liver hydrolysate.
KEGG drug D04994
Also called: Leviden (TN)

## Classification
* Risk category of Japanese OTC drugs > Third-class OTC drugs > Crude drugs > Liver hydrolysate

## Cross-references
* PubChem: 17398244
